Organism: Rattus norvegicus
Source: miRTarBase
Content: experimentally tested microRNA to target interactions; genes are those of the organism named

Repressed targets with strong evidence (2):
- Eng (endoglin): Immunohistochemistry, Western blot, ; PMID 24392114
- Gas5 (growth arrest specific 5): Luciferase reporter assay, Western blotting, qRT-PCR; PMID 33195407

microRNA: rno-miR-208a-3p
